Reaction: diphosphate + AMP + lithocholoyl-CoA = ATP + CoA + lithocholate
Mass and charge balanced.
Compounds:
- diphosphate (MNXM11; chebi:33019), HO7P2, charge -3, SMILES [H]OP(=O)([O-])OP(=O)([O-])[O-]
- AMP (MNXM728294; chebi:456215), C10H12N5O7P, charge -2, SMILES NC1=NC=NC2=C1N=CN2[C@@H]1O[C@H](COP(=O)([O-])[O-])[C@@H](O)[C@H]1O
- lithocholoyl-CoA (MNXM729839; chebi:87438), C45H70N7O18P3S, charge -4, SMILES C[C@H](CCC(=O)SCCNC(=O)CCNC(=O)[C@H](O)C(C)(C)COP(=O)([O-])OP(=O)([O-])OC[C@H]1O[C@@H](N2C=NC3=C2N=CN=C3N)[C@H](O)[C@@H]1OP(=O)([O-])[O-])[C@H]1CC[C@H]2[C@@H]3CC[C@@H]4C[C@H](O)CC[C@]4(C)[C@H]3CC[C@]12C
- ATP (MNXM3; chebi:30616), C10H12N5O13P3, charge -4, SMILES NC1=NC=NC2=C1N=CN2[C@@H]1O[C@H](COP(=O)([O-])OP(=O)([O-])OP(=O)([O-])[O-])[C@@H](O)[C@H]1O
- CoA (MNXM727276; chebi:57287), C21H32N7O16P3S, charge -4, SMILES CC(C)(COP(=O)([O-])OP(=O)([O-])OC[C@H]1O[C@@H](N2C=NC3=C2N=CN=C3N)[C@H](O)[C@@H]1OP(=O)([O-])[O-])[C@@H](O)C(=O)NCCC(=O)NCCS
- lithocholate (MNXM741060; chebi:29744), C24H39O3, charge -1, SMILES C[C@H](CCC(=O)[O-])[C@H]1CC[C@H]2[C@@H]3CC[C@@H]4C[C@H](O)CC[C@]4(C)[C@H]3CC[C@]12C

The same reaction in each source database:
- Rhea: lithocholate + ATP + CoA = lithocholoyl-CoA + AMP + diphosphate

Names: cholate--CoA ligase
EC numbers: 6.2.1.7 (cholate--CoA ligase)
Source identifiers: Rhea 47136
MetaNetX MNXR168999
